MNXR195233: reaction in the MetaNetX namespace

Reaction: Unknown (MNXM1104963) = Polyester polyurethane (MNXM1137511) + H2O (WATER)
Not balanced or not checked.
EC numbers: 3.1.1

The same reaction in each source database:
- SABIO-RK 15858: H2O + Polyester polyurethane = Unknown
